Plcd3 (MGI:MGI:107451)
GO-CAM causal activity model. Organism: Mus musculus.

Annotated activities:
- Plcd3 acts causally upstream of or within angiogenesis [genetic interaction: PMID 16314520]
- Plcd3 acts causally upstream of or within labyrinthine layer blood vessel development (results in development of extraembryonic component) [genetic interaction: PMID 16314520]
- Plcd3 acts causally upstream of or within regulation of cell population proliferation (occurs in extraembryonic component) [genetic interaction: PMID 16314520]